PTBP3 (ROD1 regulator of differentiation 1 (S. pombe))
Signalling relations curated in SPIKE. Organism: Homo sapiens.

- Interacts with: FTSJ1 (Y2H) [PMID 17145710]